Kinetic measurements of one enzymatic reaction
Haemophilus influenzae: ribitol-5-phosphate 2-dehydrogenase (NADP+) (EC 1.1.1.405).
  forward direction; rate law Michaelis-Menten; recombinant; pH 7.2, 25 °C; Km(D-Arabinose 5-phosphate) 0.003 ± 0.00057 M, kcat 2.3 ± 0.3 s^-1, concentration(CTP) 8.5e-05 M, kcat/Km(D-Arabinose 5-phosphate) 770 M^-1 s^-1

Reaction: H+ + NADPH + D-Arabinose 5-phosphate <-> NADP+ + D-Arabinitol 5-phosphate (SABIO-RK)
MetaNetX Reaction: MNXR131044